CLCNKB (Homo sapiens): relations recorded in HumanCyc
Pathway Commons derived these pairs by rule from the database's reactions. Any PMIDs belong to those reactions, and may not test the pair.

CLCNKB catalyses a step that follows the step catalysed by SLC4A10; SLC4A8 [PMID 11133997].
CLCNKB catalyses a step that precedes the step catalysed by CLCN6; SLC4A10; SLC4A8 [PMID 11133997].
CLCNKB controls transport of the chemical chloride [PMID 1315307, 1321750, 1379744, 1664410, 1849271, 2155780 and 47 more].